MNXR192959: reaction in the MetaNetX namespace

Reaction: 4-propyl-L-proline + H(+) + ATP = (4-propyl-L-prolyl)adenylate + diphosphate
Mass and charge balanced.
EC numbers: 2.7.7

The same reaction in each source database:
- MetaCyc RXN-21209: 4-propyl-L-proline + ATP + H+ => (4-propyl-L-prolyl)adenylate + diphosphate
